Organism: Rattus norvegicus
Source: PhosphoSitePlus regulatory sites

Modified sites with a known effect (3):
- Y1153 phosphorylation: KRSKGGKySVKDKED | domain Bravo_FIGEY | function: molecular association, regulation; intracellular localization | protein binding: Ezrin (disrupted) | PMID 18478542
- Y1178 phosphorylation: KDETFGEyRSLESDN | domain Bravo_FIGEY | function: molecular association, regulation; intracellular localization | protein binding: Ezrin (disrupted); SNAP-91 (disrupted); AP2M1 (disrupted) | PMID 15911348; 18478542
- S1183 phosphorylation: GEYRSLEsDNEEKAF | domain Bravo_FIGEY | process: neural plasticity | PMID 33500315

Protein: L1cam (L1 cell adhesion molecule)
Protein type: Cell adhesion; Membrane protein, integral
UniProt: Q05695
